RPL3 (ribosomal protein L3)
Signalling relations curated in SPIKE. Organism: Homo sapiens.

Member of: Ribosomal proteins (family); 60S ribosomal complex (complex)
Interacts with: HNRNPK (IP) [PMID 16713569]; CDC42BPB (IP) [PMID 17353931]; RBM10 (IP) [PMID 16713569]; NDRG1 (Y2H) [PMID 17145710]; SMNDC1 (IP) [PMID 17353931]; GORASP2 (IP) [PMID 16713569]; CNBP (IP) [PMID 17353931]; RCHY1 (IP) [PMID 16713569]; PSTPIP1 (IP) [PMID 17353931]; UBR7 (IP) [PMID 16713569]; MAP3K1 (Y2H) [PMID 14743216, 17145710]; EIF6 (IP) [PMID 17353931]; LYAR (IP) [PMID 17353931]; MAP3K14 (Y2H) [PMID 14743216, 17145710]; GRB2 (Y2H) [PMID 17145710]